Pathway: S-adenosyl-L-methionine biosynthesis
Organism: Francisella tularensis subsp. tularensis (strain FSC 198)

Class: Amino-acid biosynthesis

Sub-pathway: S-adenosyl-L-methionine from L-methionine
Step 1 of 1: S-adenosylmethionine synthase, gene metK (FTF0149c), UniProt Q14JT0, EC 2.5.1.6
  L-methionine + ATP + H2O = S-adenosyl-L-methionine + phosphate + diphosphate [RHEA:21080]
  Cofactors: Mg(2+), K(+)
  Location: Cytoplasm
  Evidence for the pathway: by sequence model
